cyclopropanated methyl hydroxy keto meroacid ACP (1 cyclopropane ring) (cpd15980) in ModelSEED biochemistry

formula C71H137N2O9PRS, charge -1, mass 1225.0

BiGG mkmeroacidcyc1ACP

Formed in:
- S-Adenosyl-L-methionine + methyl hydroxy keto meroacid ACP (1 cyclopropane ring) <=> S-Adenosyl-homocysteine + H+ + cyclopropanated methyl hydroxy keto meroacid ACP (1 cyclopropane ring) (rxn10660)
Consumed in:
- AMP + 2 H+ + cyclopropanated methyl hydroxy keto meroacid ACP (1 cyclopropane ring) <=> ACP + cyclopropanated methyl hydroxy keto meroacid AMP (1 cyclopropane ring) (rxn10634)